iCstrKCNa01FB23 (BioModels MODEL2304270005): Folate biosynthesis
Organism: Corynebacterium striatum
13 reactions and 15 genes.

- Chorismate + L-Glutamine -> 4-amino-4-deoxychorismate + L-Glutamate in the cytosol. 4-amino-4-deoxychorismate synthase (EC 2.6.1.85), encoded by WP_086891687. Rhea 11672, 11673; KEGG R01716; MetaNetX MNXR30623.
- 4-amino-4-deoxychorismate -> 4-Aminobenzoate + H+ + Pyruvate in the cytosol. 4-aminobenzoate synthase (EC 4.1.3.38), encoded by WP_086890763 or WP_086891307. Rhea 16201, 16202; KEGG R05553; MetaNetX MNXR467.
- 4-Aminobenzoate + 6-hydroxymethyl-dihydropterin pyrophosphate -> Dihydropteroate + Diphosphate in the cytosol. Dihydropteroate synthase (EC 2.5.1.15), encoded by WP_086890700 or WP_086891633. Rhea 19949, 19950; KEGG R03067; MetaNetX MNXR69004.
- ATP + Dihydropteroate + L-Glutamate -> ADP + 7,8-Dihydrofolate + H+ + Phosphate in the cytosol. Dihydrofolate synthase (EC 6.3.2.17), encoded by WP_086890874. Rhea 23584, 23585; KEGG R02237; MetaNetX MNXR32670.
- 7,8-Dihydrofolate + H+ + NADPH <-> NADP+ + 5,6,7,8-Tetrahydrofolate in the cytosol. Dihydrofolate reductase (EC 1.5.1.3), encoded by WP_086891775. Rhea 15009, 15010; KEGG R00939; MetaNetX MNXR1561.
- 2-Amino-4-hydroxy-6-(erythro-1,2,3-trihydroxypropyl)dihydropteridine triphosphate + 3 H2O -> Dihydroneopterin + 2 H+ + 3 Phosphate in the cytosol. Alkaline phosphatase  Dihydroneopterin (EC 3.1.3.1), encoded by WP_086890523. KEGG R04620; MetaNetX MNXR603.
- Dihydroneopterin <-> 6-hydroxymethyl dihydropterin + Glycolaldehyde in the cytosol. Dihydroneopterin aldolase reversible (EC 4.1.2.25), encoded by WP_086890701. Rhea 10540, 10541; KEGG R03504; MetaNetX MNXR1567.
- 6-hydroxymethyl dihydropterin + ATP -> 6-hydroxymethyl-dihydropterin pyrophosphate + AMP + H+ in the cytosol. 6-hydroxymethyl-dihydropterin pyrophosphokinase (EC 2.7.6.3), no gene assigned. Rhea 11412, 11413; KEGG R03503; MetaNetX MNXR55638.
- GTP + H2O -> Cyclic pyranopterin monophosphate + Diphosphate + 2 H+ in the cytosol. Cyclic pyranopterin monophosphate synthase (EC 4.1.99.18), encoded by WP_086891568 or (WP_086891566 and WP_086891568). KEGG R09394; MetaNetX MNXR61132.
- 2-Amino-4-hydroxy-6-(erythro-1,2,3-trihydroxypropyl)dihydropteridine triphosphate + H2O -> Dihydroneopterin monophosphate + H+ + Diphosphate in the cytosol. Dihydroneopterin triphosphate pyrophosphatase (EC 3.6.1.67), encoded by WP_086890510 or WP_086891371 or WP_086891609 or WP_086892305. Rhea 25302, 25303; KEGG R04638; MetaNetX MNXR1717.
- Dihydroneopterin monophosphate + H2O -> Dihydroneopterin + Phosphate in the cytosol. Dihydroneopterin monophosphate dephosphorylase (EC 3.6.1.-), encoded by WP_086890510 or WP_086891371. Rhea 25306, 25307; KEGG R04621; MetaNetX MNXR1716.
- NADPH + Folate -> 7,8-Dihydrofolate + NADP+ in the cytosol. Folate reductase (EC 1.5.1.3), encoded by WP_086891775. Rhea 31103, 31104; KEGG R02236; MetaNetX MNXR2269.
- GTP + 3 H2O -> 2,5-Diamino-6-(ribosylamino)-4-(3H)-pyrimidinone 5'-phosphate + Formate + 2 H+ + Diphosphate in the cytosol. GTP cyclohydrolase II (25drapp) (EC 3.5.4.25), no gene assigned. Rhea 23704, 23705; KEGG R00425; MetaNetX MNXR2835.

Genes: WP_086890763, WP_086891307, WP_086891687, WP_086890523, WP_086891568, WP_086891566, WP_086891775, WP_086890874, WP_086890701, WP_086890700, WP_086891633, WP_086890510, WP_086891371, WP_086891609, WP_086892305